A pathway in Saccharomyces cerevisiae.

How the pathway is wired (the order is not curated; it follows the arrows of the diagram):
1. Uba1 -> Cdc34
2. [MAPK signaling pathway] is linked to Pheromone (mating signal)
3. [MAPK signaling pathway] -> Fus3 (dashed line)
4. Fus3 -> Far1 {P}
5. Far1 {P} -| Cdc28:Cln1 complex
6. Cdc28:Cln1 complex -> Grr1:Cdc53:Cdc34:Skp1 complex
7. Cdc28:Cln1 complex -> Sic1 {P}
8. Sic1 {P} -> Cdc53:Cdc34:Skp1:Cdc4 complex
9. Sic1 {P} -| Clb5:Cdc28 complex
10. Clb5:Cdc28 complex -> Cdc6 {P}
11. Cdc6 {P} is linked to ORC
12. ORC is linked to MCM
13. ORC is linked to Dbf4:Cdc7 complex
14. ORC -> DNA; ARS
15. DNA; ARS -> [DNA biosynthesis] (dashed line)
16. [DNA biosynthesis] -> Mec1
17. Mec1 -> Rad53 {P}
18. Mec1 -> Rad9 {P}
19. Mec1 -| Crt1 (PEX2)
20. Mec1 -> Chk1 {P}
21. Rad53 {P} -| Cdc5
22. Rad53 {P} -> Mik1
23. Cdc5 -| Clb1 {P}:Cdc28 {P} complex
24. Clb1 {P}:Cdc28 {P} complex -> Condensin {P}
25. Mik1 -| Clb1 {P}:Cdc28 {P} complex
26. Chk1 {P} -> Pds1 {P}
27. Pds1 {P} -> Mec1
28. [Second messanger signaling pathway] -> Cyclic AMP (dashed line)
29. [Second messanger signaling pathway] is linked to Nutrients
30. Cyclic AMP -| DNA; SCB (dashed line)
31. DNA; SCB -> Cdc28:Cln1 complex
32. START -> Cdc28:Cln3 complex (dashed line)
33. Cdc28:Cln3 complex -> Swi4 {P}:Swi6 {P} complex
34. Cdc28:Cln3 complex -> Mbp1 {P}:Swi6 {P} complex
35. Cdc28:Cln3 complex -> Pcl1:Pho85 complex (dashed line)
36. Swi4 {P}:Swi6 {P} complex -> DNA; SCB
37. Mbp1 {P}:Swi6 {P} complex -> MCB; DNA
38. MCB; DNA -> S-phase proteins
39. MCB; DNA -> Clb5:Cdc28 complex
40. Hsl7 -| Swe1
41. Swe1 -> Met30:Cdc34:Cdc53:Skp1 complex
42. Swe1 -| Clb1 {P}:Cdc28 {P} complex
43. Gin4 -| Swe1
44. Rad24:Rad25 (SSL2) complex is linked to Mih1 {P}
45. Mih1 {P} -> Clb1 {P}:Cdc28 {P} complex
46. Phosphate -> Pho81 (dashed line)
47. Pho81 -| Pho80:Pho85 complex
48. Pho80:Pho85 complex -> Pho2 {P}:Pho4 {P} complex
49. Pho2 {P}:Pho4 {P} complex -> Pho5
50. Cak1 -> Clb1 {P}:Cdc28 {P} complex
51. Cks1 is linked to Clb1 {P}:Cdc28 {P} complex
52. Mad2 {P}:Mad1 {P}:Mad3 {P} complex -| Cdc20:APC complex
53. Cdc20:APC complex -| Pds1
54. Pds1 -| Esp1
55. Esp1 -| Sco1
56. Cdc45 is linked to MCM
57. Cdc15 -| Esc5 (NET1)
58. Esc5 (NET1) -| Cdc14 {P}
59. Cdc14 {P} -> Cdh1:APC complex
60. Cdc14 {P} -> Swi5
61. Swi5 -> Sic1
62. Sic1 -| Clb1 {P}:Cdc28 {P} complex
63. Mps1 -> Mad1 {P}
64. Rad26 is linked to Mec1
65. Unattached kinetochores -> Bub1 (dashed line)
66. Unattached kinetochores -> Bub3 (dashed line)
67. Bub2 -| Tem1
68. Tem1 -> Dbf20
69. Lte1 -> Tem1
70. Rad9 -> Mec1
71. Rad1 -> Mec1
72. Rad24 -> Mec3
73. Mec3 -> Dcd1 (DDC1)
74. Dcd1 (DDC1) -> Mec1
75. Rad17 -> Mec1

Also drawn, without a connecting line: Maintenance) Complex; APC/Cyclosome; ORC (Orignin; Condensin; MCM (Mini-Chromosome; Recognition Complex) (Smc2, Cdc16, Smc4, Apc2, Orc5, Ycg1, Apc8, Apc9, Orc1, Orc3, Cdc23, Scc2, Cdc54 (MCM4), Brn1, Loc7 (YCS4), Mcm6, Cdc27, Mcm3, Mcm2, Apc4, Apc1, Orc4, Cdc46 (MCM5), Doc1, Cdc47 (MCM7), Orc6, Orc2, Apc5, Cdc26, Apc11); Clb3; Cdc28; Cdc5; Tup1; Dbf2; Mob1; Ssn6 (CYC8); Dam1; Byr4 (BFA1); Rad9; Hus1 (CRT10)

Members (105): GRR1, RAD9, DBF2, HSL7, MET30, CLB1, BUB1, PDS1, SMC2, CDC28, GIN4, RAD24, BUB3, MIH1, CDC16, CDC53, SMC4, HSL1, PEX2, CDC34, CYC8, FUS3, APC2, ORC5, YCG1, MBP1, DBF20, MEC3, BUB2, APC9, CDC14, MPS1, PCL1, RAD26, SIC1, CDC5, ORC1, ORC3, MOB1, SKP1, CDC23, SCC2, CLB5, TUP1, SSL2, MCM4, BRN1, SCO1, DBF4, ESP1, YCS4, MCM6, CKS1, CDC27, SWI5, SWI4, CDC4, PHO2, MCM3, MCM2, APC4, PHO80, CLB3, PHO4, CHK1, CDC7, APC1, PHO81, FAR1, MAD2, CDC45, SWI6, ORC4, SWE1, CDH1, PHO85, CDC6, CAK1, CDC20, DAM1, RAD53, RAD1, UBA1, RAD17, CDC15, MCM5, NET1, DOC1, CLN3, DDC1, MCM7, MAD1, BFA1, MAD3, CLN1, ORC6, ORC2, APC5, MEC1, CDC26, CRT10, APC11, TEM1, LTE1, PHO5

Compounds: Phosphate, Cyclic AMP

This is the pathway: Cell cycle and cell division
Organism: Saccharomyces cerevisiae. WikiPathways WP414.
Classified as: cell cycle pathway, mitotic

The cell cycle is the series of events that takes place in a cell leading to its division and duplication (replication). Regulation of the cell cycle involves processes crucial to the survival of a cell, including the detection and repair of genetic damage as well as the prevention of uncontrolled cell division. Two key classes of regulatory molecules, cyclins and cyclin-dependent kinases (CDKs), determine a cell's progress through the cell cycle. Adapted from KEGG

Description adapted from Wikipedia

Linked pathways: MAPK signaling pathway; DNA biosynthesis; Second messanger signaling pathway
Diagram labels: SCF (E3); UBA (E1); 26S Proteasome; UBC (E2); Ubiquitin mediated proteolysis; low; SBF; MBF; high; pre-RC; Spindle checkpoint; DNA damage checkpoints
Literature for components:
- Bub3: PMID 19228686
References:
- Taylor SS (1999) Chromosome segregation: dual control ensures fidelity. Curr Biol. PMID 10469560
- Kang J et al. (2009) Kinase signaling in the spindle checkpoint. J Biol Chem. PMID 19228686